Text mining of the figure suggests these Homo sapiens genes: TNF, TRAF2, TRADD, FADD, CASP3, CASP7, MLKL, RIPK3, CRMA, IFNAR1, ZBP1
Text mining of the figure suggests these Mus musculus genes: Tnf, Traf2, Tradd, Ripk1, Tbk1, Fadd, Casp3, Casp7, Mlkl, Ripk3, Ifnar1, Zbp1

Caption: Cartoon depicting TNFR1-induced signalling pathway and IFN mediated upregulation of MLKL and ZBP1, that can culminate with MLKL activation and necroptosis. Binding of TNF to TNFR1 triggers the formation of a membrane-bound complex referred to as complex-I. This complex is composed of adaptor proteins (e.g., TRADD and TRAF2), E3 ligases (e.g., cIAP1/2 and LUBAC) that synthesize poly-ubiquitin chains of different topology (i.e., K63, K48, K11 and M1) and kinases, such as RIPK1 and IKK1/2, and it leads to NF-kB and MAPKs activation and expression of pro-survival as well as pro-inflammatory genes. Alternatively, upon interferon receptors activation and/or IFN signaling activation, Mlkl and Zbp1 are transcriptionally upregulated. Under certain circumstances, described in the main text, a secondary cytoplasmic complexes forms, referred to as complex-II. This complex promotes Caspase-8 activation and apoptosis. However, upon Caspase-8 inhibition by the means of synthetic or viral encoded caspase inhibitors, RIPK1 activates RIPK3 that in turn phosphorylates MLKL. Following interferon signaling, ZBP1 is upregulated and activated following binding to double-stranded RNA. Upon activation, ZBP1 binds to RIPK3 via RHIM/RHIM interaction, triggering RIPK3 phosphorylation and the consequent MLKL activation. Phosphorylated MLKL undergoes a conformation change to expose its 4 helical bundle (4HB) domain that promotes MLKL association with the plasma membrane. Here MLKL oligomerizes and disrupt plasma membrane integrity, causing necroptosis.
Paper: MLKL post-translational modifications: road signs to infection, inflammation and unknown destinations. Gianmaria Liccardi, et al. Cell Death Differ. 2022 Sep 29 ;30(2):269-278. PMC9520111, F2
Pathway figure: TNFIFN-induced necroptosis
